Text mining of the figure suggests these Homo sapiens genes: HMGCR, LDLR, ABCG1, ABCA1, ABCG8, ABCG5

Caption: Intracellular cholesterol homeostasis. When intracellular cholesterol levels are low, SREBP-2 is delivered to the Golgi where the active, N-terminal fragment is released and translocated to the nucleus where it activates the expression of cholesterol-related genes, such as HMGCR and the LDL receptor. The transcriptional activation of HGMCR leads to the de novo synthesis of cholesterol via the mevalonate pathway. The activation of the transcription of the LDLR leads to an increase in cellular cholesterol uptake through receptor-mediated endocytosis of LDL. When cholesterol levels are high, SREBP-2 is retained in the ER. In order to prevent over-accumulation of free cholesterol in the plasma and intracellular membranes, cholesterol is converted to cholesteryl esters primarily by the enzyme ACAT. Cholesteryl esters are stored as cytosolic lipid droplets. Excess cholesterol also generates oxysterols, natural ligands for LXRs. Their binding to LXRs activates the transcription of genes involved in cholesterol efflux, including ABCA1, ABCG1, and ABCG5/8. This figure was drawn by the author M. Feldt using the image bank of Servier Medical Art. URL to the images are https://smart.servier.com/category/cellular-biology/intracellular-components. Servier Medical Art by Servier is licensed under a Creative Commons Attribution 3.0 Unported License. https://creativecommons.org/licenses/by/3.0/
Paper: The effect of statin treatment on intratumoral cholesterol levels and LDL receptor expression: a window-of-opportunity breast cancer trial. Maria Feldt, et al. Cancer Metab. 2020;8:25. PMC7682108, Fig. 1
Pathway figure: Intracellular cholesterol homeostasis
